Reaction class: C1c-C1y:C1b+*-*+O2x:C1c+O1a-C1y+O1a; O1a-O2x:*-C1y:C1b-C1x
KEGG reaction class RC00551 (atom-type changes at the reaction centre, the different atoms and the matched atoms)

Substrate-product pairs
* D-Arabinose / 3-Deoxy-D-manno-octulosonate

Reactions
* 3-Deoxy-D-manno-octulosonate <=> Pyruvate + D-Arabinose (R01576)
